ModE regulon
Chlorobium limicola DSM 245, RegPrecise 3

Biological process: Molybdopterin biosynthesis
Effector: Molybdate
Regulator family: ModE
Regulator locus tag: Clim_0673
Regulog: ModE - Chlorobiales
Regulator type: Transcription factor
Regulation mode: repressor (activator)
Size: 10 genes in 2 operons
Method: comparative genomics reconstruction; positions are relative to the first gene's start codon

Regulated operons:
- modD-modA-modX-modB-modC. Sites: ATTCGTTATATTCTTATTTGCATAACGAAT at -341 (score 6); GGTCGGAATAACCTGAAAGATATAACGAAA at -44 (score 5.2). Genes: modD (Clim_0375): Molybdenum transport system protein ModD; modA (Clim_0374): Molybdenum ABC transporter, periplasmic molybdenum-binding protein ModA (TC 3.A.1.8.1); modX (Clim_0373): Predicted molybdate-binding protein; modB (Clim_0372): Molybdenum transport system permease protein ModB (TC 3.A.1.8.1); modC (Clim_0371): Molybdenum transport ATP-binding protein ModC (TC 3.A.1.8.1).
- omp_mod-modA-modB-modE-moaA. Site: TACCGTTATACCTTTTATTATATAACGAAT at -79 (score 6.5). Genes: omp_mod (Clim_0676): Predicted molybdenum transport TonB-dependent receptor; modA (Clim_0675): Molybdenum ABC transporter, periplasmic molybdenum-binding protein ModA (TC 3.A.1.8.1); modB (Clim_0674): Molybdenum transport system permease protein ModB (TC 3.A.1.8.1); modE (Clim_0673): Molybdate-responsive transcriptional regulator ModE; moaA (Clim_0672): Molybdenum cofactor biosynthesis protein MoaA.
